Left side:
- (S)-malate [(S)-malate(2−)] (outside): CHEBI:15589; formula C4H4O5, charge -2; SMILES O=C([O-])C[C@H](O)C(=O)[O-]
- 3 x Na(+) [sodium(1+)] (outside): CHEBI:29101; formula Na, charge 1; SMILES [Na+]
Right side:
- (S)-malate [(S)-malate(2−)] (inside): CHEBI:15589; formula C4H4O5, charge -2; SMILES O=C([O-])C[C@H](O)C(=O)[O-]
- 3 x Na(+) [sodium(1+)] (inside): CHEBI:29101; formula Na, charge 1; SMILES [Na+]
Reaction SMILES (left to right): O=C([O-])C[C@H](O)C(=O)[O-].[Na+].[Na+].[Na+]>>O=C([O-])C[C@H](O)C(=O)[O-].[Na+].[Na+].[Na+]
Status: approved, transport across a membrane, chemically balanced.

Literature: PMID:10794676, PMID:15561973

These participants make up RHEA:71943: (S)-malate(out) + 3 Na(+)(out) = (S)-malate(in) + 3 Na(+)(in)
